Complex: AR-CAV1 complex
Species: Homo sapiens
Database: CORUM
Description: Caveolin-1 (CAV1) overexpression is sufficient to induce a moderate ligand-independent activation of androgen receptor (AR), and caveolin-1 potentiates AR transcriptional activity in the presence of the ligand DHT.
Functions: nucleus; response to testosterone; positive regulation of DNA-templated transcription; cellular response to steroid hormone stimulus
Drugs: Using luciferase reporter gene experiments, it was shown that (the non-FDA approved drug) dihydrotestosterone (DHT) increases formation and the activity of the AR-CAV1 complex (PMID: 11278309). Bicalutamide (Casodex) decrease activity of the complex.
Cell line: LNCap-Cav cells
Purification: coimmunoprecipitation; cosedimentation through density gradient; gst pull down
Reference: PMID 11278309

Subunits (2):
- CAV1 (caveolin 1): Caveolin-1
- AR (androgen receptor): Androgen receptor
